MNXR182231: methylsterol monooxygenase

Reaction: 2 H(+) (MNXM1) + 4,4-dimethyl-5alpha-cholest-7-en-3beta-ol (MNXM728180) + 3 O2 (MNXM735438) + 3 NADPH (MNXM738702) = 3 NADP(+) (MNXM5) + 4alpha-carboxy-4beta-methyl-5alpha-cholest-7-ene-3beta-ol (MNXM740839) + 4 H2O (WATER)
Mass and charge balanced.
Compounds:
- H(+) (MNXM1; mnx:PROTON), H, charge 1, SMILES [H+]
- 4,4-dimethyl-5alpha-cholest-7-en-3beta-ol (MNXM728180; chebi:16455), C29H50O, charge 0, SMILES CC(C)CCC[C@@H](C)[C@H]1CC[C@H]2C3=CC[C@H]4C(C)(C)[C@@H](O)CC[C@]4(C)[C@H]3CC[C@]12C
- O2 (MNXM735438; chebi:15379), O2, charge 0, SMILES O=O
- NADPH (MNXM738702; chebi:57783), C21H26N7O17P3, charge -4, SMILES NC(=O)C1=CN([C@@H]2O[C@H](COP(=O)([O-])OP(=O)([O-])OC[C@H]3O[C@@H](N4C=NC5=C4N=CN=C5N)[C@H](OP(=O)([O-])[O-])[C@@H]3O)[C@@H](O)[C@H]2O)C=CC1
- NADP(+) (MNXM5; chebi:58349), C21H25N7O17P3, charge -3, SMILES NC(=O)C1=CC=C[N+]([C@@H]2O[C@H](COP(=O)([O-])OP(=O)([O-])OC[C@H]3O[C@@H](N4C=NC5=C4N=CN=C5N)[C@H](OP(=O)([O-])[O-])[C@@H]3O)[C@@H](O)[C@H]2O)=C1
- 4alpha-carboxy-4beta-methyl-5alpha-cholest-7-ene-3beta-ol (MNXM740839; chebi:58387), C29H47O3, charge -1, SMILES CC(C)CCC[C@@H](C)[C@H]1CC[C@H]2C3=CC[C@@H]4[C@](C)(CC[C@H](O)[C@@]4(C)C(=O)[O-])[C@H]3CC[C@]12C
- H2O (WATER; mnx:WATER), H2O, charge 0, SMILES [H]O[H]
EC numbers: 1.14.13.72 (Transferred entry: 1.14.18.9)

The same reaction in each source database:
- ModelSEED rxn37184 (methylsterol monooxygenase; 4,4-dimethyl-5alpha-cholest-7-en-3beta-ol,NADPH:oxygen oxidoreductase (hydroxylating); RXN-13188.c.metaexp.NADP_NADPH): 3 NADPH + 3 O2 + 2 H+ + 4,4-Dimethyl-5alpha-cholest-7-en-3beta-ol = 4 H2O + 3 NADP + 3beta-Hydroxy-4beta-methyl-5alpha-cholest-7-ene-4alpha-carboxylate
